An enzyme

Name of this enzyme: Transferred to 3.4.11.2
EC 3.4.3.5
Class: Hydrolases > Acting on peptide bonds (peptidases) > Dipeptide hydrolases (deleted sub-subclass)

Comment:
  Transferred entry: cysteinylglycine dipeptidase. Now EC 3.4.11.2, membrane alanyl aminopeptidase

History:
  EC 3.4.3.5 created 1961, deleted 1972
